Benzoate degradation via hydroxylation in Rhodococcus jostii (strain RHA1)

Class: Aromatic compound metabolism

Sub-pathway: 3,4-dihydroxybenzoate from benzoate
Step 2 of 2: p-hydroxybenzoate hydroxylase, gene pobA (RHA1_ro02539), UniProt C0HMM2, EC 1.14.13.2
  4-hydroxybenzoate + NADPH + O2 + H(+) = 3,4-dihydroxybenzoate + NADP(+) + H2O [RHEA:19477]
  Cofactors: FAD
  Evidence for the pathway: by similarity
